Organism: Homo sapiens
Source: CollecTRI2
Regulator class: DNA-binding transcription factor
Content: signed links from curated resources and from text mining of abstracts (ExTRI2); counts in brackets are statements of an increase or a decrease

Activated targets (27):
- CDKN1A (cyclin dependent kinase inhibitor 1A): ExTRI2 (6 up, 0 down); PMID 24589735, 28754837
- CXCL12 (C-X-C motif chemokine ligand 12): ExTRI2; PMID 27556182
- CXCR4 (C-X-C motif chemokine receptor 4): ExTRI2; PMID 27556182
- DEFB103A (defensin beta 103A): ExTRI2; PMID 22209328
- DUSP6 (dual specificity phosphatase 6): ExTRI2; PMID 33103082
- ETV1 (ETS variant transcription factor 1): ExTRI2; PMID 16717057, 24723486
- ETV4 (ETS variant transcription factor 4): ExTRI2; PMID 28404587, 16717057
- ETV5 (ETS variant transcription factor 5): ExTRI2, NTNU Curated (2 up, 0 down); PMID 16717057, 24723486
- FAT1 (FAT atypical cadherin 1): ExTRI2; PMID 26018399
- FBXO32 (F-box protein 32): ExTRI2; PMID 22053214
- FRG1 (FSHD region gene 1): ExTRI2 (2 up, 0 down); PMID 25326393
- FRG2 (FSHD region gene 2): ExTRI2 (6 up, 0 down); PMID 25789155
- HEY1 (hes related family bHLH transcription factor with YRPW motif 1): ExTRI2, TRRUST, SIGNOR (4 up, 0 down); PMID 24278031
- KDM4E (lysine demethylase 4E): ExTRI2 (2 up, 0 down); PMID 33502067, 28459457
- KHDC1P1 (KH domain containing 1 pseudogene 1): ExTRI2; PMID 35402882
- MAPK8 (mitogen-activated protein kinase 8): ExTRI2; PMID 36196640
- MBD3L1 (methyl-CpG binding domain protein 3 like 1): ExTRI2; PMID 29533181
- MYC (MYC proto-oncogene, bHLH transcription factor): ExTRI2 (2 up, 0 down); PMID 28273136
- PITX1 (paired like homeodomain 1): ExTRI2, GOA, SIGNOR (3 up, 0 down); PMID 17984056, 23206257, 26823969, 34030118
- RET (ret proto-oncogene): ExTRI2; PMID 27841748
- SLC34A2 (solute carrier family 34 member 2): ExTRI2; PMID 35777358
- SP1 (Sp1 transcription factor): ExTRI2; PMID 24589735
- STAP1 (signal transducing adaptor family member 1): ExTRI2; PMID 29330417
- TP53 (tumor protein p53): ExTRI2; PMID 22053214
- TRIM63 (tripartite motif containing 63): ExTRI2; PMID 22053214
- WT1 (WT1 transcription factor): ExTRI2; PMID 24723486
- ZSCAN4 (zinc finger and SCAN domain containing 4): ExTRI2 (2 up, 0 down); PMID 35402882, 32365093, 26951377, 29618456, 28459457

Repressed targets (8):
- PAX7 (paired box 7): ExTRI2; PMID 31067297
- TARDBP (TAR DNA binding protein): ExTRI2; PMID 25750920
- MYF5 (myogenic factor 5): ExTRI2 (1 up, 2 down); PMID 30446688, 19756142
- PGR (progesterone receptor): ExTRI2 (0 up, 2 down); PMID 35662006
- FAIM2 (Fas apoptotic inhibitory molecule 2): ExTRI2; PMID 35468884
- CDK1 (cyclin dependent kinase 1): ExTRI2; PMID 31693889
- DUX4L9 (double homeobox 4 like 9 (pseudogene)): ExTRI2; PMID 36158201
- MYOD1 (myogenic differentiation 1): ExTRI2 (0 up, 2 down); PMID 30446688, 18833193, 19756142

Targets with no sign in the literature, given a positive sign by the database's default rules (10):
- CCND2 (cyclin D2): ExTRI2; PMID 28404587
- CRH (corticotropin releasing hormone): ExTRI2; PMID 28404587
- DDIT4L (DNA damage inducible transcript 4 like): ExTRI2; PMID 34580292
- DUXA (double homeobox A): ExTRI2; PMID 37744032, 36711898
- ERG (ETS transcription factor ERG): ExTRI2; PMID 27776115
- LEUTX (leucine twenty homeobox): ExTRI2; PMID 32365093
- LMCD1 (LIM and cysteine rich domains 1): ExTRI2; PMID 26816005
- SMCHD1 (structural maintenance of chromosomes flexible hinge domain containing 1): ExTRI2; PMID 25615407
- TRIM21 (tripartite motif containing 21): ExTRI2; PMID 35468884
- ZIC1 (Zic family zinc finger 1): ExTRI2; PMID 28404587

Regulator: DUX4 (double homeobox 4)
